Target: FAM20C
Organism: Homo sapiens
Identifier: Q8IXL6
Protein name: Extracellular serine/threonine protein kinase FAM20C

Regulation collected from pathway and interaction resources:
1. FAM20C (Extracellular serine/threonine protein kinase FAM20C) acts on FAM20C [PhosphoSite; PMID 34349020]
2. Phosphorylation at Ser106 by FAM20C [PhosphoSite]
3. Binding partners, no direction known: FAM20A [HINT, IntAct; PMID 25789606, 29572475]; FGA [HINT, IntAct; PMID 22582013, 26091039]

Intercellular roles and location: ecm, ecm regulator, extracellular, intracellular, secreted, transmembrane